Pathway figure: Biosynthetic scheme proposed for resolvins: aspirin-triggered omega-3-derived products
Paper: Resolvins. Charles N. Serhan, et al. J Exp Med. 2002 Oct 21;196(8):1025-1037. PMC2194036, F8
Text mining of the figure suggests these Mus musculus genes: Sha, oh, Coch

Caption: Biosynthetic scheme proposed for resolvins: aspirin-triggered omega-3-derived products. Acetylation of COX-2 by ASA treatment generates novel 17R-H(p)DHA from DHA that is reduced to its corresponding alcohol and converted via sequential actions of a leukocyte 5–LO and leads to formation of both dihydroxy- and trihydroxy-containing docosanoids that retain their 17R configuration. Pathways are denoted in blue for omega oxidation products that are likely to be in vivo markers of enzymatic inactivation. The resolvin pathways appear to be maximally induced during the “spontaneous resolution” phase of inflammation and compounds are activated to dampen PMN infiltration, which reduces exudate PMN numbers to promote proresolution of inflammatory exudates (resolvins from EPA, the 18R-HEPE series, are denoted in green) that leads to potent inhibitors of PMN recruitment in vitro and in vivo (see pathway, right, text, and reference ). The complete stereochemistries of the new di- and tri-hydroxy–containing compounds remain to be established and are depicted here in their likely configuration based on biogenic total synthesis. See and text for further details.
